protein NEDDylation

Organisms with evidence: Homo sapiens
Source: MetaCyc

Steps:
1. an [E1 NEDD8-activating enzyme]-L-cysteine + a [NEDD8] C-terminal glycine + ATP => an [E1 NEDD8-activating enzyme]-S-[NEDD8 protein]-yl-L-cysteine + AMP + diphosphate (EC 6.2.1.64; RXN-18742)
   enzyme: E1 NEDD8-activating enzyme [Homo sapiens], encoded by NAE1 (HPP1) + UBA3 (Q8TBC4); located in plasma membrane (sensu Animalia), cytoplasm
2. an [E1 NEDD8-activating enzyme]-S-[NEDD8 protein]-yl-L-cysteine + an [E2 NEDD8-conjugating enzyme]-L-cysteine => an [E1 NEDD8-activating enzyme]-L-cysteine + an [E2 NEDD8-conjugating enzyme]-S-[NEDD8-protein]-yl-L-cysteine (EC 2.3.2.34; RXN-18741)
   enzyme: E2 NEDD8-conjugating enzyme [Homo sapiens], encoded by UBE2M (P61081); located in extracellular space, cytoplasm
3. an [E2 NEDD8-conjugating enzyme]-S-[NEDD8-protein]-yl-L-cysteine + a [cullin]-L-lysine => an [E2 NEDD8-conjugating enzyme]-L-cysteine + a [cullin]-N6-[NEDD8-protein]-yl-L-lysine + H+ (EC 2.3.2.32; RXN-18740)
   enzyme: E3 NEDD8 transferase [Homo sapiens], encoded by DCUN1D1 (Q96GG9) + CUL1 (Q13616) + RBX1 (P62878); located in cytosol, nucleus

Genes (6): NAE1, UBA3, UBE2M, DCUN1D1, CUL1, RBX1

Identifier: PWY-7899
Synonyms: protein neddylation
Pathway class: Protein Modification
Expected taxonomic range: Eukaryota

Summary:
This pathway describes the process of protein NEDDylation, and refers to the mammaliam NEDD8 protein. The yeast counterpart is the G3O-29736 protein.

NEDD8 proteins (neural-precursor-cell expressed developmentally down-regulated protein 8) are small ubiquitin-like proteins that are covalently conjugated to a limited number of cellular proteins in a manner analogous to ubiquitination. The attachment of NEDD8 to proteins is known as neddylation.

Like ubiquitin, the NEDD8 proteins end with two glycine residues. An [E1 NEDD8-activating enzyme], which is a heterodimer composed of HS08411 and HS07200 subunits, activates NEDD8 in an ATP-dependent reaction by forming a high-energy thioester intermediate between NEDD8 and one of its cysteine residues [PMID 14690597]. The activated NEDD8 is subsequently transferred to a cysteine residue of an [E2 NEDD8-conjugating enzyme] (such as the human HS05432 and UBE2F [PMID 19250909]), and is eventually conjugated to a lysine residue of specific substrates in the presence of the appropriate E3 transferase [PMID 9694792, 10207026].

The primary known substrates of NEDD8 modification are the cullin subunits of some forms of EC 2.3.2.27 that are not able to bind a protein substrate directly. These E3 proteins form a complex with a cullin protein and a substrate recognition subunit (SRS), and often include an adaptor that links the SRS to the complex. The complexes are known as CRLs for Cullin-RING ubiquitin Ligases (although technically they are not ligases). Within the CRL complexes, the cullin protein serves as a scaffold that connects the E3 trransferase and the adapter/substrate-binding protein sub-complex [PMID 15688063]. However, the complex is not active until a conserved lysine residue of the cullin protein is neddylated [PMID 10781063, 10713156, 15021886].

CRLs comprise the largest known category of ubiquitin ligases, and regulate an extensive number of dynamic cellular processes, including multiple aspects of the cell cycle, transcription, signal transduction, and development [PMID 18282298]. By controling the activity of the CRLs, neddylation helps regulate these processes.

In the absence of NEDD8, the cullin protein binds the CAND1 protein, which prevents the cullin from binding the HS03694 adapter protein and form a functional complex [PMID 12504026, 15537541]. The binding of NEDD8 to a C-terminal lysine residue results in a conformation change, dissociating CAND1 and enabling the formation of an active complex [PMID 12504025].

Several proteases, including the human UCHL1, UCHL3, USP21, COP9, and NEDP1 proteins, can remove NEDD8 from its protein conjugates.
